tartrate dehydrogenase
Rhea reaction RHEA:15209

Enzyme classification: EC 1.1.1.93, tartrate dehydrogenase
Equation: (2R,3R)-tartrate + NAD(+) = 2-hydroxy-3-oxosuccinate + NADH + H(+)
Participants:
- (2R,3R)-tartrate [L-tartrate(2−)]: CHEBI:30924; formula C4H4O6, charge -2; SMILES O=C([O-])[C@H](O)[C@@H](O)C(=O)[O-]
- NAD(+) [NAD(1−)]: CHEBI:57540; formula C21H26N7O14P2, charge -1; SMILES NC(=O)c1ccc[n+]([C@@H]2O[C@H](COP(=O)([O-])OP(=O)([O-])OC[C@H]3O[C@@H](n4cnc5c(N)ncnc54)[C@H](O)[C@@H]3O)[C@@H](O)[C@H]2O)c1
- 2-hydroxy-3-oxosuccinate [2-hydroxy-3-oxosuccinate(2−)]: CHEBI:58265; formula C4H2O6, charge -2; SMILES O=C([O-])C(=O)C(O)C(=O)[O-]
- NADH [NADH(2−)]: CHEBI:57945; formula C21H27N7O14P2, charge -2; SMILES NC(=O)C1=CN([C@@H]2O[C@H](COP(=O)([O-])OP(=O)([O-])OC[C@H]3O[C@@H](n4cnc5c(N)ncnc54)[C@H](O)[C@@H]3O)[C@@H](O)[C@H]2O)C=CC1
- H(+) [hydron]: CHEBI:15378; formula H, charge 1; SMILES [H+]
Reaction SMILES (left to right): O=C([O-])[C@H](O)[C@@H](O)C(=O)[O-].NC(=O)C1=CC=C[N+]([C@@H]2O[C@H](COP(=O)([O-])OP(=O)([O-])OC[C@H]3O[C@@H](N4C=NC5=C4N=CN=C5N)[C@H](O)[C@@H]3O)[C@@H](O)[C@H]2O)=C1>>O=C([O-])C(=O)C(O)C(=O)[O-].NC(=O)C1=CN([C@@H]2O[C@H](COP(=O)([O-])OP(=O)([O-])OC[C@H]3O[C@@H](N4C=NC5=C4N=CN=C5N)[C@H](O)[C@@H]3O)[C@@H](O)[C@H]2O)C=CC1.[H+]
Status: approved, chemically balanced.
Gene Ontology function: GO:0009027 tartrate dehydrogenase activity
Cross-references: KEGG R06180; EcoCyc TARTRATE-DEHYDROGENASE-RXN; MetaCyc TARTRATE-DEHYDROGENASE-RXN
Comment: Reference: Tartrate dehydrogenase, an enzyme with Published in: "Tartrate dehydrogenase, an enzyme with multiple catalytic activities" Tipton, P.A.; Protein Pept. Lett. 7, 323-332 (2000) catalytic activities Tipton, P.A.; Protein Pept. Lett. 7, 323-332 (2000)

Enzymes curated in Swiss-Prot (7 proteins, 3 organisms):
- Pseudomonas putida (Arthrobacter siderocapsulatus): Tartrate dehydrogenase/decarboxylase (Q51945; experimental; PMID:2184888)
- Bacillus subtilis (strain 168): ycsA, Probable tartrate dehydrogenase/decarboxylase (P42958; by similarity)
- Gillisella vitis (Agrobacterium vitis): ttuC', Probable tartrate dehydrogenase/decarboxylase TtuC' (O34295; by similarity); ttuC', Probable tartrate dehydrogenase/decarboxylase TtuC' (O34296; by similarity); ttuC, Probable tartrate dehydrogenase/decarboxylase TtuC (P70787; by similarity); ttuC', Probable tartrate dehydrogenase/decarboxylase TtuC' (P70792; by similarity); ttuC, Probable tartrate dehydrogenase/decarboxylase TtuC (Q44471; by similarity)

Literature: PMID:16846243, PMID:20516620, PMID:2184888
